RPS4X: innate immunity interactions
Curated in InnateDB. Organism: Homo sapiens.

EED physically associates with RPS4X (physical association). anti bait coimmunoprecipitation, epithelial cell, prostate gland, PMID 24457600